Caption: Model of the ExoR-ExoS/ChvI signal transduction pathway. It is hypothesized that the active mature form of ExoR, ExoRm, is digested via slow proteolysis in wild-type cells. An increase in ExoR proteolysis triggered by environmental or plant signals or mutations in the exoR genes reduces the amount of ExoRm binding to the ExoS sensing domain, leading to the activation of ExoS sensor and the activation or suppression of expression of the genes regulated by the ExoS/ChvI two-component regulatory system.
Paper: Sinorhizobium meliloti ExoR Is the Target of Periplasmic Proteolysis. Hai-Yang Lu, et al. J Bacteriol. 2012 Aug;194(15):4029-4040. PMC3416547, F9
Pathway figure: Model of the ExoR-ExoS/ChvI signal transduction pathway
